# 5-Hydroxyectoine
KEGG compound C16432

Properties:
- Formula: C6H10N2O3
- Exact mass: 158.0691
- Mol weight: 158.16

Reactions:
- Ectoine + 2-Oxoglutarate + Oxygen <=> 5-Hydroxyectoine + Succinate + CO2 (R08050, EC 1.14.11.55)

Pathways:
- Glycine, serine and threonine metabolism (map00260)
- Metabolic pathways (map01100)
- Microbial metabolism in diverse environments (map01120)

Cross-references:
- PubChem: 47205729
- ChEBI: 49432
- PDB-CCD: 6CS[PDBj]
- J-GLOBAL: J2.662.228J
